ATP23 (SGD:S000005303)
Organism: Saccharomyces cerevisiae S288C
Type: Gene Ontology causal activity model

Annotated activities:
- ATP23 acts in mitochondrial protein processing (input ATP6) [mutant phenotype: PMID 17135288]
- ATP23 acts in mitochondrial proton-transporting ATP synthase complex assembly [mutant phenotype: PMID 17135288]
- ATP23 has zinc ion binding [automatically integrated combinatorial: PMID 30358795]
Other statements:
- ATP23 (located in mitochondrial intermembrane space) [direct assay: PMID 17135288]